AI-2 transport system substrate-binding protein
KEGG ortholog K10555
Symbol: lsrB

[Pathways]
- ABC transporters (map02010)
- Quorum sensing (map02024)

[Functional classification]
- KEGG Orthology (KO) > Brite Hierarchies > Protein families: signaling and cellular processes > Transporters
- Transporters > ABC transporters, prokaryotic type > Saccharide, polyol, and lipid transporters > AI-2 transporter

[Genes in model organisms]
- Escherichia coli K-12 MG1655: lsrB

[Cross-references]
- COG: COG1879
- TC: 3.A.1.2.8

[References]
- Schneider E. ABC transporters catalyzing carbohydrate uptake. Res Microbiol 152:303-10 (2001) doi:10.1016/S0923-2508(01)01201-3
- Taga ME et al. The LuxS-dependent autoinducer AI-2 controls the expression of an ABC transporter that functions in AI-2 uptake in Salmonella typhimurium. Mol Microbiol 42:777-93 (2001) doi:10.1046/j.1365-2958.2001.02669.x
